Organism: Homo sapiens

Regulation collected from pathway and interaction resources:
BRAF (Serine/threonine-protein kinase B-raf) inhibits [this gene product] [PhosphoSite, REACH, SIGNOR, iPTMnet; PMID 22378069, 26212729]
CHUK (Inhibitor of nuclear factor kappa-B kinase subunit alpha) acts on [this gene product] [PhosphoPoint, SPIKE; PMID 14743216, 17145710]
MAP3K1 (Mitogen-activated protein kinase kinase kinase 1) acts on [this gene product] [PhosphoPoint, SPIKE; PMID 14743216, 17145710]
MAP3K3 (Mitogen-activated protein kinase kinase kinase 3) acts on [this gene product] [PhosphoPoint, SPIKE; PMID 14743216, 17145710]
RAF1 (RAF proto-oncogene serine/threonine-protein kinase) inhibits [this gene product] [PhosphoSite, REACH, SIGNOR, iPTMnet; PMID 22378069, 26212729]
RIPK3 (Receptor-interacting serine/threonine-protein kinase 3) acts on [this gene product] [PhosphoPoint, SPIKE; PMID 14743216, 17145710]
CHRM4 (Muscarinic acetylcholine receptor M4) activates [this gene product] [CA1, Cui2007, HPRD, Wang; PMID 12048193]
EEF1B2+EEF1D+EEF1G complex activates [this gene product] [SIGNOR; PMID 23699257]
MAP3K8 (Mitogen-activated protein kinase kinase kinase 8) acts on [this gene product] [PhosphoPoint, SPIKE; PMID 17145710]
MAPK8 (Mitogen-activated protein kinase 8) inhibits [this gene product] [PhosphoSite, SIGNOR, iPTMnet; PMID 23608534]
PRKCB (Protein kinase C beta type) activates [this gene product] [SIGNOR, iPTMnet; PMID 20923971]
hsa-miR-663a targets the mRNA of [this gene product] [miRTarBase; PMID 23695020]
hsa-miR-744-5p targets the mRNA of [this gene product] [miRTarBase; PMID 23695020]
Phosphorylation at Ser21 by BRAF [PhosphoSite, REACH, SIGNOR; PMID 22378069, 26212729]; RAF1 [PhosphoSite, REACH, SIGNOR; PMID 22378069, 26212729]
Phosphorylation at Ser53 by PRKCB [SIGNOR; PMID 20923971]
Phosphorylation at Ser205 by MAPK8 [PhosphoSite, SIGNOR; PMID 23608534]
Phosphorylation at Ser358 by MAPK8 [PhosphoSite, SIGNOR; PMID 23608534]
Binding partners, no direction known: ABTB1 [HINT, HuRI, IntAct; PMID 33961781, 25416956, 31515488, 32296183]; EEF1B2 [HINT, IntAct, SPIKE; PMID 17353931, 33961781, 17145710]; EEF1D [HINT, IntAct, SPIKE; PMID 17353931, 33961781, 17145710]; TTLL12 [HINT, HuRI, IntAct; PMID 33961781, 32296183]; VARS1 [HINT, IntAct, SPIKE; PMID 17353931, 33961781, 17145710]

Intercellular roles and location: intracellular
NetPath pathways: Epidermal growth factor receptor (EGFR)

Target: EEF1A2
Identifier: Q05639
Protein name: Elongation factor 1-alpha 2